Organism: Arabidopsis thaliana
Source: AGRIS AtRegNet

Targets (1):
- AT4G28370, RING/U-box superfamily protein: direct, Taylor-Teeples et al. 2014, PMID 25533953

Regulon: PLT1 regulon
Regulator gene: AT3G20840, Integrase-type DNA-binding superfamily protein
